Caption: Microbial enhancement of plant nutrient acquisition. ON—Organic nitrogen; IN—Inorganic nitrogen; OA—Organic anions; OP—Organic phosphorus; Pi—Inorganic phosphorus; M-K—Mineral potassium; M-Mg—Mineral magnesium; M-Fe—Mineral iron; Orange arrows—Synergistic absorption of elements; Black arrows—Increase in substances; Dark blue arrows—Promotive effects; Blue triangles—Nucleic acids; Light yellow squares—Hormones and enzymes; Orange hexagons—Metabolic pathways; Blue circles—CGA
Paper: Biosynthetic Mechanisms of Plant Chlorogenic Acid from a Microbiological Perspective. Jiasi Zhong, et al. Microorganisms. 2025 May;13(5). PMC12114604, F3
Pathway figure: Microbial enhancement of plant nutrient acquisition
